Transport, lysosomal in Homo sapiens (part 1 of 2)
Subsystem of Recon3D flux-consistent model, a genome-scale metabolic model of Homo sapiens, version 3.01. It holds 105 reactions and 26 genes.

- 10-Formyltetrahydrofolate-[Glu](5) [cytosol] => 10-Formyltetrahydrofolate-[Glu](5) [lysosome]. 5-Glutamyl-10Fthf Transport, Lysosomal, no gene assigned. PMID 11375437. carrier-mediated transport - but which and how is unknown IT
- 10-Formyltetrahydrofolate-[Glu](6) [cytosol] => 10-Formyltetrahydrofolate-[Glu](6) [lysosome]. 6-Glutamyl-10Fthf Transport, Lysosomal, no gene assigned. PMID 11375437. carrier-mediated transport - but which and how is unknown IT
- 10-Formyltetrahydrofolate-[Glu](7) [cytosol] => 10-Formyltetrahydrofolate-[Glu](7) [lysosome]. 7-Glutamyl-10Fthf Transport, Lysosomal, no gene assigned. PMID 11375437. carrier-mediated transport - but which and how is unknown IT
- 10-Formyltetrahydrofolate [cytosol] <=> 10-Formyltetrahydrofolate [lysosome]. 10-Formyltetrahydrofolate Lysosomal Transport via Diffusion, no gene assigned. PMID 11375437.
- Pentaglutamyl Folate (Dhf) [cytosol] => Pentaglutamyl Folate (Dhf) [lysosome]. 5-Glutamyl-Dhf Transport, Lysosomal, no gene assigned. PMID 11375437. carrier-mediated transport - but which and how is unknown IT
- Pentaglutamyl Folate (Thf) [cytosol] => Pentaglutamyl Folate (Thf) [lysosome]. 5-Glutamyl-Thf Transport, Lysosomal, no gene assigned. PMID 11375437. carrier-mediated transport - but which and how is unknown IT
- Hexaglutamyl Folate (Dhf) [cytosol] => Hexaglutamyl Folate (Dhf) [lysosome]. 6-Glutamyl-Dhf Transport, Lysosomal, no gene assigned. PMID 11375437. carrier-mediated transport - but which and how is unknown IT
- Hexaglutamyl Folate (Thf) [cytosol] => Hexaglutamyl Folate (Thf) [lysosome]. 6-Glutamyl-Thf Transport, Lysosomal, no gene assigned. PMID 11375437. carrier-mediated transport - but which and how is unknown IT
- Heptaglutamyl Folate (Dhf) [cytosol] => Heptaglutamyl Folate (Dhf) [lysosome]. 7-Glutamyl-Dhf Transport, Lysosomal, no gene assigned. PMID 11375437. carrier-mediated transport - but which and how is unknown IT
- Heptaglutamyl Folate (Thf) [cytosol] => Heptaglutamyl Folate (Thf) [lysosome]. 7-Glutamyl-Thf Transport, Lysosomal, no gene assigned. PMID 11375437. carrier-mediated transport - but which and how is unknown IT
- H+ [lysosome] + 4-Aminobutanoate [lysosome] <=> H+ [cytosol] + 4-Aminobutanoate [cytosol]. 4-Aminobutyrate Reversible Transport in via Proton Symport, Lysosomal, encoded by SLC36A1. PMID 11390972, 11959859.
- Alpha-GalNac-Globoside [cytosol] <=> Alpha-GalNac-Globoside [lysosome]. Acgagbside Hs Intracellular Transport, no gene assigned. PMID 15907394. unknown mechanism for transport - however must get to other intracellular compartments (e.g. lysosome for degradation) NJ
- N-Acetyl-D-Galactosamine [lysosome] => N-Acetyl-D-Galactosamine [cytosol]. N-Acetyl-Galactosamine Lysosomal Efflux, no gene assigned. PMID 2784441, 3753439.
- N-Acetyl-D-Glucosamine [lysosome] => N-Acetyl-D-Glucosamine [cytosol]. N-Acetyl-Glucosamine Lysosomal Efflux, no gene assigned. PMID 2784441, 3753439.
- Beta-GalNac-Globoside [cytosol] <=> Beta-GalNac-Globoside [lysosome]. Acgbgbside Hs Intracellular Transport, no gene assigned. PMID 15907394. unknown mechanism for transport - however must get to other intracellular compartments (e.g. lysosome for degradation) NJ
- H+ [cytosol] + N-Acetylneuraminate [cytosol] <=> H+ [lysosome] + N-Acetylneuraminate [lysosome]. N-Acetylneuraminate Transport into Lysososme, encoded by SLC17A5. PMID 10581036, 2768261, 2768266. H symport into lysososome. See PMID: 2768261 and PMID: 10581036 ( for human evidence). Sialic acid storage disorders (due to transporter mutations) require import and export e.g. PMID: 2768266 NJ
- Adenosine [lysosome] <=> Adenosine [cytosol]. Adenosine Faciliated Transport from Lysosome, encoded by SLC29A3. PMID 12838422, 15701636, 2925670.
- H2O [cytosol] + ATP [cytosol] => ADP [cytosol] + Orthophosphate [cytosol] + H+ [lysosome]. V-Type ATPase, H+ Transporting, Lysosomal (EC 3.6.3.14), encoded by ((ATP6V0A4 and ATP6V0B and ATP6V0C and ATP6V0E1 and ATP6V0D2) or (ATP6V0A4 and ATP6V0B and ATP6V0C and ATP6V0E1 and ATP6V0D1) or (ATP6V0B and ATP6V0C and ATP6V0E1 and ATP6V0A1 and ATP6V0D2) or (ATP6V0B and ATP6V0C and ATP6V0E1 and ATP6V0A1 and ATP6V0D1) or (ATP6V0B and ATP6V0C and ATP6V0E1 and ATP6V0A4 and ATP6V0D2) or (ATP6V0B and ATP6V0C and ATP6V0E1 and TCIRG1 and ATP6V0D1) or (ATP6V0B and ATP6V0C and ATP6V0E1 and ATP6V0D2 and ATP6V0A4) or (ATP6V0B and ATP6V0C and ATP6V0E1 and ATP6V0D1 and ATP6V0A2) or (ATP6V0B and ATP6V0C and ATP6V0E1 and TCIRG1 and ATP6V0D2) or (ATP6V0B and ATP6V0C and ATP6V0E1 and ATP6V0A4 and ATP6V0D1) or (ATP6V0B and ATP6V0C and ATP6V0E1 and ATP6V0D2 and ATP6V0A2) or (ATP6V0B and ATP6V0C and ATP6V0E1 and ATP6V0D1 and ATP6V0A4) or (ATP6V0B and ATP6V0C and ATP6V0E1 and TCIRG1 and ATP6V0D2) or (ATP6V0B and ATP6V0C and ATP6V0E1 and TCIRG1 and ATP6V0D1)) and ((ATP6V1D and ATP6V1F and ATP6V1E1 and ATP6V1C2 and ATP6V1A and ATP6V1H and ATP6V1G1 and ATP6V1B2) or (ATP6V1D and ATP6V1F and ATP6V1G3 and ATP6V1C2 and ATP6V1B1 and ATP6V1E2 and ATP6V1H and ATP6V1A) or (ATP6V1D and ATP6V1H and ATP6V1F and ATP6V1G2 and ATP6V1E2 and ATP6V1A and ATP6V1B2 and ATP6V1C1) or (ATP6V1D and ATP6V1F and ATP6V1C2 and ATP6V1G2 and ATP6V1A and ATP6V1E2 and ATP6V1H and ATP6V1B2) or (ATP6V1D and ATP6V1F and ATP6V1G2 and ATP6V1H and ATP6V1E1 and ATP6V1C1 and ATP6V1A and ATP6V1B2) or (ATP6V1D and ATP6V1H and ATP6V1F and ATP6V1G2 and ATP6V1E1 and ATP6V1A and ATP6V1C1 and ATP6V1B2) or (ATP6V1D and ATP6V1H and ATP6V1F and ATP6V1G3 and ATP6V1E1 and ATP6V1B1 and ATP6V1A and ATP6V1C1) or (ATP6V1D and ATP6V1F and ATP6V1C2 and ATP6V1E2 and ATP6V1G3 and ATP6V1H and ATP6V1A and ATP6V1B2) or (ATP6V1D and ATP6V1F and ATP6V1G3 and ATP6V1E1 and ATP6V1B1 and ATP6V1A and ATP6V1H and ATP6V1C1) or (ATP6V1D and ATP6V1F and ATP6V1H and ATP6V1E1 and ATP6V1C2 and ATP6V1G2 and ATP6V1B1 and ATP6V1A) or (ATP6V1D and ATP6V1F and ATP6V1G2 and ATP6V1C1 and ATP6V1A and ATP6V1E2 and ATP6V1H and ATP6V1B2) or (ATP6V1D and ATP6V1H and ATP6V1F and ATP6V1A and ATP6V1E2 and ATP6V1G1 and ATP6V1C1 and ATP6V1B2) or (ATP6V1D and ATP6V1H and ATP6V1F and ATP6V1G2 and ATP6V1C2 and ATP6V1B1 and ATP6V1E2 and ATP6V1A) or (ATP6V1D and ATP6V1F and ATP6V1G2 and ATP6V1B1 and ATP6V1E1 and ATP6V1C1 and ATP6V1A and ATP6V1H) or (ATP6V1D and ATP6V1F and ATP6V1E2 and ATP6V1G3 and ATP6V1H and ATP6V1A and ATP6V1B2 and ATP6V1C1) or (ATP6V1D and ATP6V1H and ATP6V1F and ATP6V1G2 and ATP6V1E2 and ATP6V1C1 and ATP6V1A and ATP6V1B2) or (ATP6V1D and ATP6V1F and ATP6V1H and ATP6V1E1 and ATP6V1B1 and ATP6V1A and ATP6V1G3 and ATP6V1C1) or (ATP6V1D and ATP6V1H and ATP6V1F and ATP6V1G2 and ATP6V1E1 and ATP6V1C1 and ATP6V1B1 and ATP6V1A) or (ATP6V1D and ATP6V1F and ATP6V1E1 and ATP6V1A and ATP6V1H and ATP6V1G3 and ATP6V1C1 and ATP6V1B2) or (ATP6V1D and ATP6V1H and ATP6V1F and ATP6V1G2 and ATP6V1B1 and ATP6V1E2 and ATP6V1C1 and ATP6V1A) or (ATP6V1D and ATP6V1F and ATP6V1G2 and ATP6V1E2 and ATP6V1H and ATP6V1A and ATP6V1B2 and ATP6V1C1) or (ATP6V1D and ATP6V1H and ATP6V1F and ATP6V1B1 and ATP6V1A and ATP6V1E2 and ATP6V1G1 and ATP6V1C1) or (ATP6V1D and ATP6V1H and ATP6V1F and ATP6V1G2 and ATP6V1B1 and ATP6V1E2 and ATP6V1C1 and ATP6V1A) or (ATP6V1D and ATP6V1F and ATP6V1G3 and ATP6V1C2 and ATP6V1B1 and ATP6V1A and ATP6V1E2 and ATP6V1H) or (ATP6V1D and ATP6V1F and ATP6V1C2 and ATP6V1B1 and ATP6V1E2 and ATP6V1G3 and ATP6V1H and ATP6V1A) or (ATP6V1D and ATP6V1F and ATP6V1G2 and ATP6V1B1 and ATP6V1H and ATP6V1E1 and ATP6V1A and ATP6V1C1) or (ATP6V1D and ATP6V1H and ATP6V1F and ATP6V1G3 and ATP6V1E1 and ATP6V1C1 and ATP6V1A and ATP6V1B2) or (ATP6V1D and ATP6V1H and ATP6V1F and ATP6V1G3 and ATP6V1E2 and ATP6V1A and ATP6V1B2 and ATP6V1C1) or (ATP6V1D and ATP6V1F and ATP6V1G3 and ATP6V1E1 and ATP6V1A and ATP6V1H and ATP6V1C1 and ATP6V1B2) or (ATP6V1D and ATP6V1H and ATP6V1F and ATP6V1B1 and ATP6V1E2 and ATP6V1G3 and ATP6V1C1 and ATP6V1A) or (ATP6V1D and ATP6V1F and ATP6V1E2 and ATP6V1G3 and ATP6V1H and ATP6V1C1 and ATP6V1A and ATP6V1B2) or (ATP6V1D and ATP6V1F and ATP6V1C2 and ATP6V1G2 and ATP6V1B1 and ATP6V1E2 and ATP6V1H and ATP6V1A) or (ATP6V1D and ATP6V1H and ATP6V1F and ATP6V1G3 and ATP6V1E1 and ATP6V1C2 and ATP6V1A and ATP6V1B2) or (ATP6V1D and ATP6V1H and ATP6V1F and ATP6V1C2 and ATP6V1A and ATP6V1E2 and ATP6V1G1 and ATP6V1B2) or (ATP6V1D and ATP6V1F and ATP6V1C1 and ATP6V1G2 and ATP6V1A and ATP6V1E2 and ATP6V1H and ATP6V1B2) or (ATP6V1D and ATP6V1F and ATP6V1G3 and ATP6V1B1 and ATP6V1E2 and ATP6V1H and ATP6V1C1 and ATP6V1A) or (ATP6V1D and ATP6V1H and ATP6V1F and ATP6V1E1 and ATP6V1G2 and ATP6V1B1 and ATP6V1A and ATP6V1C1) or (ATP6V1D and ATP6V1F and ATP6V1H and ATP6V1G3 and ATP6V1E1 and ATP6V1C2 and ATP6V1A and ATP6V1B2) or (ATP6V1D and ATP6V1H and ATP6V1F and ATP6V1E1 and ATP6V1C1 and ATP6V1A and ATP6V1G3 and ATP6V1B2) or (ATP6V1D and ATP6V1H and ATP6V1F and ATP6V1G2 and ATP6V1E2 and ATP6V1C1 and ATP6V1A and ATP6V1B2) or (ATP6V1D and ATP6V1F and ATP6V1G2 and ATP6V1H and ATP6V1E1 and ATP6V1A and ATP6V1B2 and ATP6V1C1) or (ATP6V1D and ATP6V1F and ATP6V1G2 and ATP6V1E1 and ATP6V1C1 and ATP6V1A and ATP6V1H and ATP6V1B2) or (ATP6V1D and ATP6V1F and ATP6V1G2 and ATP6V1E2 and ATP6V1H and ATP6V1A and ATP6V1B2 and ATP6V1C1) or (ATP6V1D and ATP6V1F and ATP6V1G3 and ATP6V1E1 and ATP6V1C1 and ATP6V1A and ATP6V1H and ATP6V1B2) or (ATP6V1D and ATP6V1F and ATP6V1G3 and ATP6V1E2 and ATP6V1H and ATP6V1C1 and ATP6V1A and ATP6V1B2) or (ATP6V1D and ATP6V1F and ATP6V1E1 and ATP6V1C1 and ATP6V1A and ATP6V1H and ATP6V1G1 and ATP6V1B2) or (ATP6V1D and ATP6V1F and ATP6V1G2 and ATP6V1B1 and ATP6V1H and ATP6V1E1 and ATP6V1C1 and ATP6V1A) or (ATP6V1D and ATP6V1F and ATP6V1E1 and ATP6V1C2 and ATP6V1A and ATP6V1H and ATP6V1G3 and ATP6V1B2) or (ATP6V1D and ATP6V1H and ATP6V1F and ATP6V1E1 and ATP6V1C2 and ATP6V1A and ATP6V1G1 and ATP6V1B2) or (ATP6V1D and ATP6V1F and ATP6V1G3 and ATP6V1B1 and ATP6V1E2 and ATP6V1H and ATP6V1A and ATP6V1C1) or (ATP6V1D and ATP6V1F and ATP6V1H and ATP6V1G3 and ATP6V1E1 and ATP6V1B1 and ATP6V1A and ATP6V1C1) or (ATP6V1D and ATP6V1F and ATP6V1H and ATP6V1E1 and ATP6V1A and ATP6V1G3 and ATP6V1C1 and ATP6V1B2) or (ATP6V1D and ATP6V1F and ATP6V1A and ATP6V1E2 and ATP6V1H and ATP6V1G1 and ATP6V1C1 and ATP6V1B2) or (ATP6V1D and ATP6V1F and ATP6V1G2 and ATP6V1B1 and ATP6V1E2 and ATP6V1H and ATP6V1C1 and ATP6V1A) or (ATP6V1D and ATP6V1F and ATP6V1H and ATP6V1G3 and ATP6V1E1 and ATP6V1C1 and ATP6V1B1 and ATP6V1A) or (ATP6V1D and ATP6V1H and ATP6V1F and ATP6V1E1 and ATP6V1C2 and ATP6V1G2 and ATP6V1A and ATP6V1B2) or (ATP6V1D and ATP6V1F and ATP6V1G2 and ATP6V1B1 and ATP6V1H and ATP6V1E1 and ATP6V1A and ATP6V1C1) or (ATP6V1D and ATP6V1F and ATP6V1C2 and ATP6V1A and ATP6V1E2 and ATP6V1H and ATP6V1G1 and ATP6V1B2) or (ATP6V1D and ATP6V1H and ATP6V1F and ATP6V1E1 and ATP6V1C1 and ATP6V1A and ATP6V1G1 and ATP6V1B2) or (ATP6V1D and ATP6V1H and ATP6V1F and ATP6V1B1 and ATP6V1G3 and ATP6V1E1 and ATP6V1C1 and ATP6V1A) or (ATP6V1D and ATP6V1H and ATP6V1F and ATP6V1C1 and ATP6V1B1 and ATP6V1A and ATP6V1E2 and ATP6V1G1) or (ATP6V1D and ATP6V1F and ATP6V1E1 and ATP6V1C2 and ATP6V1B1 and ATP6V1A and ATP6V1H and ATP6V1G3) or (ATP6V1D and ATP6V1H and ATP6V1F and ATP6V1G2 and ATP6V1B1 and ATP6V1E2 and ATP6V1A and ATP6V1C1) or (ATP6V1D and ATP6V1H and ATP6V1F and ATP6V1C2 and ATP6V1B1 and ATP6V1A and ATP6V1E2 and ATP6V1G1) or (ATP6V1D and ATP6V1F and ATP6V1H and ATP6V1E1 and ATP6V1C2 and ATP6V1A and ATP6V1G3 and ATP6V1B2) or (ATP6V1D and ATP6V1F and ATP6V1C2 and ATP6V1A and ATP6V1E2 and ATP6V1H and ATP6V1G3 and ATP6V1B2) or (ATP6V1D and ATP6V1F and ATP6V1G2 and ATP6V1H and ATP6V1E1 and ATP6V1A and ATP6V1B2 and ATP6V1C1) or (ATP6V1D and ATP6V1F and ATP6V1G2 and ATP6V1H and ATP6V1E1 and ATP6V1C2 and ATP6V1A and ATP6V1B2) or (ATP6V1D and ATP6V1F and ATP6V1G3 and ATP6V1C2 and ATP6V1A and ATP6V1E2 and ATP6V1H and ATP6V1B2) or (ATP6V1D and ATP6V1F and ATP6V1E1 and ATP6V1C1 and ATP6V1A and ATP6V1H and ATP6V1G3 and ATP6V1B2) or (ATP6V1D and ATP6V1H and ATP6V1F and ATP6V1G3 and ATP6V1B1 and ATP6V1E2 and ATP6V1C1 and ATP6V1A) or (ATP6V1D and ATP6V1F and ATP6V1H and ATP6V1C2 and ATP6V1B1 and ATP6V1A and ATP6V1E2 and ATP6V1G1) or (ATP6V1D and ATP6V1H and ATP6V1F and ATP6V1E2 and ATP6V1G3 and ATP6V1A and ATP6V1B2 and ATP6V1C1) or (ATP6V1D and ATP6V1H and ATP6V1F and ATP6V1C2 and ATP6V1E2 and ATP6V1G3 and ATP6V1A and ATP6V1B2) or (ATP6V1D and ATP6V1F and ATP6V1B1 and ATP6V1G1 and ATP6V1H and ATP6V1E1 and ATP6V1C1 and ATP6V1A) or (ATP6V1D and ATP6V1H and ATP6V1F and ATP6V1E1 and ATP6V1C1 and ATP6V1B1 and ATP6V1A and ATP6V1G1) or (ATP6V1D and ATP6V1F and ATP6V1G2 and ATP6V1B1 and ATP6V1A and ATP6V1E2 and ATP6V1H and ATP6V1C1) or (ATP6V1D and ATP6V1F and ATP6V1H and ATP6V1G3 and ATP6V1E1 and ATP6V1C2 and ATP6V1B1 and ATP6V1A) or (ATP6V1D and ATP6V1F and ATP6V1B1 and ATP6V1G1 and ATP6V1H and ATP6V1E1 and ATP6V1A and ATP6V1C1) or (ATP6V1D and ATP6V1F and ATP6V1G1 and ATP6V1H and ATP6V1E1 and ATP6V1A and ATP6V1B2 and ATP6V1C1) or (ATP6V1D and ATP6V1F and ATP6V1E1 and ATP6V1C2 and ATP6V1B1 and ATP6V1A and ATP6V1H and ATP6V1G1) or (ATP6V1D and ATP6V1H and ATP6V1F and ATP6V1G2 and ATP6V1C2 and ATP6V1E2 and ATP6V1A and ATP6V1B2) or (ATP6V1D and ATP6V1F and ATP6V1E1 and ATP6V1C2 and ATP6V1G2 and ATP6V1B1 and ATP6V1A and ATP6V1H) or (ATP6V1D and ATP6V1F and ATP6V1B1 and ATP6V1E2 and ATP6V1G3 and ATP6V1H and ATP6V1A and ATP6V1C1) or (ATP6V1D and ATP6V1F and ATP6V1B1 and ATP6V1G3 and ATP6V1E1 and ATP6V1C1 and ATP6V1A and ATP6V1H) or (ATP6V1D and ATP6V1H and ATP6V1F and ATP6V1G3 and ATP6V1C2 and ATP6V1B1 and ATP6V1E2 and ATP6V1A) or (ATP6V1D and ATP6V1H and ATP6V1F and ATP6V1E1 and ATP6V1B1 and ATP6V1A and ATP6V1G3 and ATP6V1C1) or (ATP6V1D and ATP6V1H and ATP6V1F and ATP6V1G3 and ATP6V1E2 and ATP6V1C1 and ATP6V1A and ATP6V1B2) or (ATP6V1D and ATP6V1F and ATP6V1E1 and ATP6V1B1 and ATP6V1A and ATP6V1H and ATP6V1G1 and ATP6V1C1) or (ATP6V1D and ATP6V1F and ATP6V1G2 and ATP6V1C2 and ATP6V1B1 and ATP6V1E2 and ATP6V1H and ATP6V1A) or (ATP6V1D and ATP6V1F and ATP6V1H and ATP6V1E1 and ATP6V1C1 and ATP6V1A and ATP6V1G3 and ATP6V1B2) or (ATP6V1D and ATP6V1F and ATP6V1C2 and ATP6V1G2 and ATP6V1E2 and ATP6V1H and ATP6V1A and ATP6V1B2) or (ATP6V1D and ATP6V1F and ATP6V1G2 and ATP6V1B1 and ATP6V1E2 and ATP6V1H and ATP6V1A and ATP6V1C1) or (ATP6V1D and ATP6V1H and ATP6V1F and ATP6V1E1 and ATP6V1A and ATP6V1G1 and ATP6V1C1 and ATP6V1B2) or (ATP6V1D and ATP6V1F and ATP6V1G2 and ATP6V1B1 and ATP6V1A and ATP6V1E2 and ATP6V1H and ATP6V1C1) or (ATP6V1D and ATP6V1F and ATP6V1G2 and ATP6V1B1 and ATP6V1H and ATP6V1E1 and ATP6V1C1 and ATP6V1A) or (ATP6V1D and ATP6V1H and ATP6V1F and ATP6V1G2 and ATP6V1E1 and ATP6V1C1 and ATP6V1A and ATP6V1B2) or (ATP6V1D and ATP6V1F and ATP6V1G2 and ATP6V1H and ATP6V1E1 and ATP6V1C1 and ATP6V1A and ATP6V1B2) or (ATP6V1D and ATP6V1F and ATP6V1G3 and ATP6V1C1 and ATP6V1A and ATP6V1E2 and ATP6V1H and ATP6V1B2) or (ATP6V1D and ATP6V1H and ATP6V1F and ATP6V1G3 and ATP6V1E1 and ATP6V1A and ATP6V1C1 and ATP6V1B2) or (ATP6V1D and ATP6V1F and ATP6V1G2 and ATP6V1C2 and ATP6V1A and ATP6V1E2 and ATP6V1H and ATP6V1B2) or (ATP6V1D and ATP6V1F and ATP6V1G3 and ATP6V1E2 and ATP6V1H and ATP6V1A and ATP6V1B2 and ATP6V1C1) or (ATP6V1D and ATP6V1F and ATP6V1G2 and ATP6V1E1 and ATP6V1A and ATP6V1H and ATP6V1B2 and ATP6V1C1) or (ATP6V1D and ATP6V1F and ATP6V1G2 and ATP6V1B1 and ATP6V1E1 and ATP6V1A and ATP6V1H and ATP6V1C1) or (ATP6V1D and ATP6V1F and ATP6V1H and ATP6V1C2 and ATP6V1A and ATP6V1E2 and ATP6V1G1 and ATP6V1B2) or (ATP6V1D and ATP6V1F and ATP6V1G3 and ATP6V1C1 and ATP6V1B1 and ATP6V1A and ATP6V1E2 and ATP6V1H) or (ATP6V1D and ATP6V1H and ATP6V1F and ATP6V1G2 and ATP6V1B1 and ATP6V1E2 and ATP6V1A and ATP6V1C1) or (ATP6V1D and ATP6V1F and ATP6V1G3 and ATP6V1A and ATP6V1E2 and ATP6V1H and ATP6V1C1 and ATP6V1B2) or (ATP6V1D and ATP6V1F and ATP6V1G3 and ATP6V1E1 and ATP6V1C1 and ATP6V1B1 and ATP6V1A and ATP6V1H) or (ATP6V1D and ATP6V1H and ATP6V1F and ATP6V1G3 and ATP6V1E1 and ATP6V1C2 and ATP6V1B1 and ATP6V1A) or (ATP6V1D and ATP6V1F and ATP6V1H and ATP6V1G3 and ATP6V1E1 and ATP6V1A and ATP6V1C1 and ATP6V1B2) or (ATP6V1D and ATP6V1H and ATP6V1F and ATP6V1G2 and ATP6V1E2 and ATP6V1A and ATP6V1B2 and ATP6V1C1) or (ATP6V1D and ATP6V1F and ATP6V1H and ATP6V1B1 and ATP6V1A and ATP6V1E2 and ATP6V1G1 and ATP6V1C1) or (ATP6V1D and ATP6V1F and ATP6V1H and ATP6V1G3 and ATP6V1E1 and ATP6V1C1 and ATP6V1A and ATP6V1B2) or (ATP6V1D and ATP6V1F and ATP6V1E1 and ATP6V1C2 and ATP6V1G2 and ATP6V1A and ATP6V1H and ATP6V1B2) or (ATP6V1D and ATP6V1F and ATP6V1C1 and ATP6V1G2 and ATP6V1B1 and ATP6V1A and ATP6V1E2 and ATP6V1H) or (ATP6V1D and ATP6V1H and ATP6V1F and ATP6V1G3 and ATP6V1C2 and ATP6V1E2 and ATP6V1A and ATP6V1B2) or (ATP6V1D and ATP6V1F and ATP6V1H and ATP6V1E1 and ATP6V1C2 and ATP6V1B1 and ATP6V1A and ATP6V1G3) or (ATP6V1D and ATP6V1H and ATP6V1F and ATP6V1E1 and ATP6V1C2 and ATP6V1B1 and ATP6V1A and ATP6V1G1) or (ATP6V1D and ATP6V1F and ATP6V1C1 and ATP6V1A and ATP6V1E2 and ATP6V1H and ATP6V1G3 and ATP6V1B2) or (ATP6V1D and ATP6V1F and ATP6V1E1 and ATP6V1A and ATP6V1H and ATP6V1G1 and ATP6V1C1 and ATP6V1B2) or (ATP6V1D and ATP6V1H and ATP6V1F and ATP6V1G2 and ATP6V1E1 and ATP6V1B1 and ATP6V1A and ATP6V1C1) or (ATP6V1D and ATP6V1F and ATP6V1G2 and ATP6V1H and ATP6V1E1 and ATP6V1C2 and ATP6V1B1 and ATP6V1A) or (ATP6V1D and ATP6V1F and ATP6V1C1 and ATP6V1A and ATP6V1E2 and ATP6V1H and ATP6V1G1 and ATP6V1B2) or (ATP6V1D and ATP6V1F and ATP6V1B1 and ATP6V1A and ATP6V1E2 and ATP6V1H and ATP6V1G1 and ATP6V1C1) or (ATP6V1D and ATP6V1F and ATP6V1G2 and ATP6V1E2 and ATP6V1H and ATP6V1C1 and ATP6V1A and ATP6V1B2) or (ATP6V1D and ATP6V1H and ATP6V1F and ATP6V1E1 and ATP6V1C2 and ATP6V1G2 and ATP6V1B1 and ATP6V1A) or (ATP6V1D and ATP6V1H and ATP6V1F and ATP6V1E2 and ATP6V1G3 and ATP6V1C1 and ATP6V1A and ATP6V1B2) or (ATP6V1D and ATP6V1F and ATP6V1E1 and ATP6V1B1 and ATP6V1A and ATP6V1H and ATP6V1G3 and ATP6V1C1) or (ATP6V1D and ATP6V1H and ATP6V1F and ATP6V1C1 and ATP6V1A and ATP6V1E2 and ATP6V1G1 and ATP6V1B2) or (ATP6V1D and ATP6V1F and ATP6V1G2 and ATP6V1E1 and ATP6V1C1 and ATP6V1A and ATP6V1H and ATP6V1B2) or (ATP6V1D and ATP6V1F and ATP6V1G1 and ATP6V1H and ATP6V1E1 and ATP6V1C1 and ATP6V1A and ATP6V1B2) or (ATP6V1D and ATP6V1H and ATP6V1F and ATP6V1E1 and ATP6V1C1 and ATP6V1G2 and ATP6V1B1 and ATP6V1A) or (ATP6V1D and ATP6V1F and ATP6V1G3 and ATP6V1B1 and ATP6V1A and ATP6V1E2 and ATP6V1H and ATP6V1C1) or (ATP6V1D and ATP6V1F and ATP6V1G3 and ATP6V1E1 and ATP6V1C2 and ATP6V1A and ATP6V1H and ATP6V1B2) or (ATP6V1D and ATP6V1F and ATP6V1G2 and ATP6V1A and ATP6V1E2 and ATP6V1H and ATP6V1C1 and ATP6V1B2) or (ATP6V1D and ATP6V1F and ATP6V1G2 and ATP6V1C2 and ATP6V1E2 and ATP6V1H and ATP6V1A and ATP6V1B2) or (ATP6V1D and ATP6V1F and ATP6V1H and ATP6V1C1 and ATP6V1B1 and ATP6V1A and ATP6V1E2 and ATP6V1G1) or (ATP6V1D and ATP6V1H and ATP6V1F and ATP6V1E1 and ATP6V1C2 and ATP6V1A and ATP6V1G3 and ATP6V1B2) or (ATP6V1D and ATP6V1H and ATP6V1F and ATP6V1C2 and ATP6V1G2 and ATP6V1B1 and ATP6V1E2 and ATP6V1A) or (ATP6V1D and ATP6V1F and ATP6V1G2 and ATP6V1E1 and ATP6V1A and ATP6V1H and ATP6V1B2 and ATP6V1C1) or (ATP6V1D and ATP6V1F and ATP6V1G2 and ATP6V1C2 and ATP6V1B1 and ATP6V1A and ATP6V1E2 and ATP6V1H) or (ATP6V1D and ATP6V1F and ATP6V1H and ATP6V1E1 and ATP6V1C2 and ATP6V1A and ATP6V1G1 and ATP6V1B2) or (ATP6V1D and ATP6V1F and ATP6V1C2 and ATP6V1G2 and ATP6V1B1 and ATP6V1A and ATP6V1E2 and ATP6V1H) or (ATP6V1D and ATP6V1H and ATP6V1F and ATP6V1C2 and ATP6V1G2 and ATP6V1E2 and ATP6V1A and ATP6V1B2) or (ATP6V1D and ATP6V1F and ATP6V1B1 and ATP6V1E2 and ATP6V1G3 and ATP6V1H and ATP6V1C1 and ATP6V1A) or (ATP6V1D and ATP6V1F and ATP6V1H and ATP6V1E1 and ATP6V1C2 and ATP6V1G2 and ATP6V1A and ATP6V1B2) or (ATP6V1D and ATP6V1F and ATP6V1G2 and ATP6V1E1 and ATP6V1C2 and ATP6V1B1 and ATP6V1A and ATP6V1H) or (ATP6V1D and ATP6V1H and ATP6V1F and ATP6V1E1 and ATP6V1C1 and ATP6V1G2 and ATP6V1A and ATP6V1B2) or (ATP6V1D and ATP6V1F and ATP6V1H and ATP6V1A and ATP6V1E2 and ATP6V1G1 and ATP6V1C1 and ATP6V1B2) or (ATP6V1D and ATP6V1F and ATP6V1G2 and ATP6V1E2 and ATP6V1H and ATP6V1C1 and ATP6V1A and ATP6V1B2) or (ATP6V1D and ATP6V1F and ATP6V1G2 and ATP6V1B1 and ATP6V1E2 and ATP6V1H and ATP6V1A and ATP6V1C1) or (ATP6V1D and ATP6V1F and ATP6V1G2 and ATP6V1B1 and ATP6V1E2 and ATP6V1H and ATP6V1C1 and ATP6V1A) or (ATP6V1D and ATP6V1F and ATP6V1C1 and ATP6V1B1 and ATP6V1A and ATP6V1E2 and ATP6V1H and ATP6V1G3) or (ATP6V1D and ATP6V1F and ATP6V1G2 and ATP6V1E1 and ATP6V1C2 and ATP6V1A and ATP6V1H and ATP6V1B2) or (ATP6V1D and ATP6V1F and ATP6V1H and ATP6V1C1 and ATP6V1A and ATP6V1E2 and ATP6V1G1 and ATP6V1B2) or (ATP6V1D and ATP6V1F and ATP6V1G3 and ATP6V1C2 and ATP6V1E2 and ATP6V1H and ATP6V1A and ATP6V1B2) or (ATP6V1D and ATP6V1F and ATP6V1C1 and ATP6V1B1 and ATP6V1A and ATP6V1E2 and ATP6V1H and ATP6V1G1) or (ATP6V1D and ATP6V1F and ATP6V1E1 and ATP6V1C1 and ATP6V1B1 and ATP6V1A and ATP6V1H and ATP6V1G1) or (ATP6V1D and ATP6V1H and ATP6V1F and ATP6V1G2 and ATP6V1E1 and ATP6V1C2 and ATP6V1B1 and ATP6V1A) or (ATP6V1D and ATP6V1F and ATP6V1C2 and ATP6V1B1 and ATP6V1A and ATP6V1E2 and ATP6V1H and ATP6V1G1) or (ATP6V1D and ATP6V1F and ATP6V1G3 and ATP6V1E1 and ATP6V1C2 and ATP6V1B1 and ATP6V1A and ATP6V1H) or (ATP6V1D and ATP6V1F and ATP6V1G2 and ATP6V1B1 and ATP6V1E1 and ATP6V1A and ATP6V1H and ATP6V1C1) or (ATP6V1D and ATP6V1H and ATP6V1F and ATP6V1E1 and ATP6V1G2 and ATP6V1A and ATP6V1C1 and ATP6V1B2) or (ATP6V1D and ATP6V1H and ATP6V1F and ATP6V1B1 and ATP6V1E2 and ATP6V1G3 and ATP6V1A and ATP6V1C1) or (ATP6V1D and ATP6V1F and ATP6V1G2 and ATP6V1A and ATP6V1E2 and ATP6V1H and ATP6V1C1 and ATP6V1B2) or (ATP6V1D and ATP6V1H and ATP6V1F and ATP6V1C2 and ATP6V1B1 and ATP6V1E2 and ATP6V1G3 and ATP6V1A) or (ATP6V1D and ATP6V1H and ATP6V1F and ATP6V1G3 and ATP6V1B1 and ATP6V1E2 and ATP6V1A and ATP6V1C1) or (ATP6V1D and ATP6V1F and ATP6V1A and ATP6V1E2 and ATP6V1H and ATP6V1G3 and ATP6V1C1 and ATP6V1B2) or (ATP6V1D and ATP6V1F and ATP6V1G2 and ATP6V1C1 and ATP6V1B1 and ATP6V1A and ATP6V1E2 and ATP6V1H) or (ATP6V1D and ATP6V1H and ATP6V1F and ATP6V1E1 and ATP6V1C2 and ATP6V1B1 and ATP6V1A and ATP6V1G3) or (ATP6V1D and ATP6V1H and ATP6V1F and ATP6V1E1 and ATP6V1B1 and ATP6V1A and ATP6V1G1 and ATP6V1C1) or (ATP6V1D and ATP6V1H and ATP6V1F and ATP6V1E1 and ATP6V1A and ATP6V1G3 and ATP6V1C1 and ATP6V1B2) or (ATP6V1D and ATP6V1F and ATP6V1H and ATP6V1E1 and ATP6V1C2 and ATP6V1B1 and ATP6V1A and ATP6V1G1) or (ATP6V1D and ATP6V1F and ATP6V1B1 and ATP6V1A and ATP6V1E2 and ATP6V1H and ATP6V1G3 and ATP6V1C1) or (ATP6V1D and ATP6V1F and ATP6V1C2 and ATP6V1B1 and ATP6V1A and ATP6V1E2 and ATP6V1H and ATP6V1G3) or (ATP6V1D and ATP6V1H and ATP6V1F and ATP6V1G3 and ATP6V1E1 and ATP6V1C1 and ATP6V1B1 and ATP6V1A) or (ATP6V1D and ATP6V1F and ATP6V1G2 and ATP6V1B1 and ATP6V1E1 and ATP6V1C1 and ATP6V1A and ATP6V1H) or (ATP6V1D and ATP6V1H and ATP6V1F and ATP6V1G2 and ATP6V1E1 and ATP6V1C2 and ATP6V1A and ATP6V1B2) or (ATP6V1D and ATP6V1F and ATP6V1B1 and ATP6V1G3 and ATP6V1H and ATP6V1E1 and ATP6V1C1 and ATP6V1A)). PMID 10224039, 12628346.